PP-Dol(-a1)GlcNAc(4-b1)GlcNAc(4-b1)Man[(6-a1)Man[(6-a1)Man(2-a1)Man](3-a1)Man(2-a1)Man](3-a1)Man(2-a1)Man(2-a1)Man (cpd30291) in ModelSEED biochemistry

Formed in:
- Dolichyl phosphate D-mannose + PP-Dol(-a1)GlcNAc(4-b1)GlcNAc(4-b1)Man[(6-a1)Man[(6-a1)Man](3-a1)Man(2-a1)Man](3-a1)Man(2-a1)Man(2-a1)Man <=> H+ + Dolichyl phosphate + PP-Dol(-a1)GlcNAc(4-b1)GlcNAc(4-b1)Man[(6-a1)Man[(6-a1)Man(2-a1)Man](3-a1)Man(2-a1)Man](3-a1)Man(2-a1)Man(2-a1)Man (rxn35296)
Consumed in:
- Dolichyl beta-D-glucosyl phosphate + PP-Dol(-a1)GlcNAc(4-b1)GlcNAc(4-b1)Man[(6-a1)Man[(6-a1)Man(2-a1)Man](3-a1)Man(2-a1)Man](3-a1)Man(2-a1)Man(2-a1)Man <=> H+ + Dolichyl phosphate + PP-Dol(-a1)GlcNAc(4-b1)GlcNAc(4-b1)Man[(6-a1)Man[(6-a1)Man(2-a1)Man](3-a1)Man(2-a1)Man](3-a1)Man(2-a1)Man(2-a1)Man(3-a1)Glc (rxn35288)